Organism: Homo sapiens
Category: Metabolic

## Description
Metabolites of Esketamine are predicted with biotransformer.

## Proteins
Cytochrome P450 3A4 (CYP3A4, P08684)

## Compounds and other labels in the diagram
Liver

## References
PMID 35536252, PMID 11181494, PMID 3460094, PMID 3267210

Pathway: Esketamine Predicted Metabolism Pathway (SMP0174704, PW176382)